Ligand: compound 17 [PMID: 36111834]
Type: synthetic organic

Targets:
- myosin light chain kinase family member 4 [MYLK4] (inhibitor, inhibition; pIC50 6.6; human; PMID 36111834)
- phosphoinositide kinase, FYVE-type zinc finger containing [PIKFYVE] (inhibitor, inhibition; pIC50 8.2; human; PMID 36111834)
- phosphoinositide kinase, FYVE-type zinc finger containing [PIKFYVE] (inhibitor, inhibition; pIC50 8.4; human; PMID 36111834)